CNNM4 (Homo sapiens): relations recorded in Comparative Toxicogenomics Database
This database curates links between chemicals and genes. Its gene-to-gene pairs are inferred by rule, often only because both genes are linked to the same chemical, so the cited papers may not show a direct effect.

CNNM4 has its state changed by ABCC1 [PMID 12018890, 23052202, 26598702]; AQP9 [PMID 15336539, 16968895, 19100828, 23563754, 25953102, 26598702]; CSF3 [PMID 22940758, 26598702]; SLC2A1 [PMID 17064664, 26598702].
CNNM4 is affected by Arsenic Trioxide [PMID 26598702]; FR900359 [PMID 37730182]; Lactic Acid [PMID 30851411]; Licochalcone B [PMID 33647349]; aflatoxin B1 [PMID 27153756]; aldehyde [PMID 25014914]; aristolochic acid A [PMID 33212167]; benzo[a]pyrene [PMID 20106945, 21632981, 27901495]; copper(II) sulfate [PMID 19549813]; cyclosporin A [PMID 25562108, 27989131]; dicrotophos [PMID 28302478]; doxorubicin [PMID 29803840]; paracetamol [PMID 21420995, 22230336, 29067470, 33387578]; perfluorooctanoic acid [PMID 26879310]; phenobarbital [PMID 19159669]; quercetin [PMID 30152185]; sulindac [PMID 11906190]; urethane [PMID 28818685]; valproic acid [PMID 24935251, 29154799, 29501571].